Astaxanthin (cpd05487) in ModelSEED biochemistry

formula C40H52O4, charge 0, mass 596.0; SMILES CC1=C(/C=C/C(C)=C/C=C/C(C)=C/C=C/C=C(C)/C=C/C=C(C)/C=C/C2=C(C)C(=O)[C@@H](O)CC2(C)C)C(C)(C)C[C@H](O)C1=O; InChIKey MQZIGYBFDRPAKN-UWFIBFSHSA-N

Synonyms: (3S,3'S)-3,3'-dihydroxy-beta,beta-carotene-4,4'-dione; 3,3'-dihydroxy-beta-carotene-4,4'-dione; E 161j; all-trans-(3S,3'S)-astaxanthin; astaxanthine; ovoester

KEGG C08580; ChEBI 40968

Formed in:
- Adonirubin => Astaxanthin (rxn07403, EC 1.14.13.-, 1.14.13.129)
- Adonixanthin => Astaxanthin (rxn07404)
- NADH + O2 + H+ + Adonirubin => H2O + NAD + Astaxanthin (rxn39824)
- 2 O2 + 4 H+ + Adonixanthin + 2 Donor-H2 <=> 3 H2O + Astaxanthin + 2 Sulfur-Acceptors (rxn54155)
Consumed in:
- Astaxanthin <=> Astaxanthin diester (rxn07891)